Cyclic AMP-dependent transcription factor ATF-2 (Activating transcription factor 2, ATF2, UniProt F1N177)

Organism: not recorded

Reactions it takes part in
Cyclic AMP-dependent transcription factor ATF-2 => Cyclic AMP-dependent transcription factor ATF-2 + Phosphate; catalysed by Mitogen-activated protein kinase 11